LysR regulon
Edwardsiella tarda EIB202, RegPrecise 3

Biological process: Lysine biosynthesis
Effector: LL-2,6-Diaminopimelate
Regulator family: LysR
Regulator locus tag: ETAE_2912
Regulog: LysR - Enterobacteriales
Regulator type: Transcription factor
Size: 2 genes in 2 operons
Method: comparative genomics reconstruction; positions are relative to the first gene's start codon

Regulated operons:
Operon lysR
  Site: CTATTCATTTATGATATG at -15 (score 5.5)
  lysR (ETAE_2912): Transcriptional activator protein LysR
Operon lysA
  Site: CATATCATAAATGAATAG at -73 (score 5.5)
  lysA (ETAE_2911): Diaminopimelate decarboxylase (EC 4.1.1.20)
